Hapln2 (MGI:MGI:2137300)
Organism: Mus musculus
Type: Gene Ontology causal activity model

Annotated activities:
- Hapln2 acts causally upstream of or within establishment of blood-nerve barrier [mutant phenotype: PMID 20181608]
- Hapln2 acts causally upstream of or within extracellular matrix assembly (occurs in node of Ranvier) [mutant phenotype: PMID 20181608]
Other statements:
- Hapln2 (located in extracellular matrix (part of node of Ranvier)) [direct assay: PMID 20181608]